KRBA2: pathway-derived functional interactions
Reactome functional interaction network. Organism: Homo sapiens.

KRBA2 is acted on by [expression control] STAT3.